Curated chemical-gene interactions, Comparative Toxicogenomics Database
Organism: Danio rerio

Effects on cell and tissue processes:
- the compound results in increased mechanosensory behavior, in Body Regions (PMID 30954810)
- [the compound results in increased mechanosensory behavior] which results in increased startle response, in Body Regions (PMID 30954810)
- Scopolamine inhibits the reaction [the compound results in increased mechanosensory behavior], in Body Regions (PMID 30954810)
- Scopolamine inhibits the reaction [[the compound results in increased mechanosensory behavior] which results in increased startle response], in Body Regions (PMID 30954810)
- the compound results in increased neurotransmitter metabolic process, in Tissues (PMID 30954810)
- [the compound results in increased neurotransmitter metabolic process] which results in decreased abundance of Glutamic Acid, in Tissues (PMID 30954810)
- [the compound results in increased neurotransmitter metabolic process] which results in increased abundance of Dopamine, in Tissues (PMID 30954810)

Compound: Pilocarpine (MeSH D010862)
